# CueR regulon

Organism: Stenotrophomonas maltophilia K279a
Source: RegPrecise 3
Regulator type: Transcription factor
Regulation mode: activator
Size: 3 genes in 2 operons
Method: comparative genomics reconstruction; positions are relative to the first gene's start codon

Regulated operons:
- copA-cueR. Site: ACCTTCCCACGATGGCAAGGT at -62 (score 6.1). Genes: copA (Smlt2176): Copper-translocating P-type ATPase (EC 3.6.3.4); cueR (Smlt2177): Copper resistance ranscriptional regulator, MerR family.
- copZ. Site: ACCCTGCCATCGTTGGAAGGT at -61 (score 5.6). Genes: copZ (Smlt2178): Copper chaperone.

Biological process: Copper resistance
Effector: Copper ion, (Cu+)
Regulator family: MerR
Regulator locus tag: Smlt2177
Regulog: CueR - Xanthomonadales
